Organism: Escherichia coli K-12
Cofactors: Copper, ferroheme b, Heme O

Subunits:
Cytochrome o ubiquinol oxidase protein cyoD (cyoD, UniProt P0ABJ6). Involved in cytochrome o ubiquinol oxidase activity. Cytochrome o terminal oxidase complex is the component of the aerobic respiratory chain of E.coli that predominates when cells are grown at high aeration.
Ubiquinol oxidase subunit 2 (cyoA, UniProt P0ABJ1). Involved in cytochrome bo3 ubiquinol oxidase activity. Cytochrome o terminal oxidase complex is the component of the aerobic respiratory chain of E.coli that predominates when cells are grown at high aeration.
Ubiquinol oxidase subunit 1 (cyoB, UniProt P0ABI8), EC 1.10.3.10. Involved in cytochrome-c oxidase activity. Cytochrome o terminal oxidase complex is the component of the aerobic respiratory chain of E.coli that predominates when cells are grown at high aeration. This ubiquinol oxidase shows proton pump activity across the membrane in addition to the electron transfer.
Cytochrome o ubiquinol oxidase subunit 3 (cyoC, UniProt P0ABJ3). Involved in heme-copper terminal oxidase activity. Cytochrome o terminal oxidase complex is the component of the aerobic respiratory chain of E.coli that predominates when cells are grown at high aeration.

Transport:
Oxygen [Cytosol] + 8 Hydrogen Ion [Cytosol] + 2 Ubiquinol-1 [Inner Membrane] => 2 Water [Cytosol] + 8 Hydrogen Ion [Periplasmic Space] + 2 Ubiquinone-1 [Inner Membrane]; enzyme in Inner Membrane

Enzyme or complex:  cytochrome bo terminal oxidase